pyruvate fermentation to acetate and alanine (MetaCyc pathway)

4 reactions in ModelSEED biochemistry, ordered through shared intermediates.

1. ATP + CoA + Acetate <=> ADP + Phosphate + Acetyl-CoA
  Acetate:CoA ligase (ADP-forming), rxn00172; EC 6.2.1.13; dG'0 0.7 +/- 0.5 kcal/mol (openTECR)
2. 2-Oxoglutarate + L-Alanine <=> Pyruvate + L-Glutamate
  L-Alanine:2-oxoglutarate aminotransferase, rxn00191; EC 2.6.1.2; dG'0 0.2 +/- 0.2 kcal/mol (openTECR)
3. CoA + Pyruvate + Oxidized-ferredoxins <=> CO2 + Acetyl-CoA + H+ + Reduced-ferredoxins
  pyruvate oxidoreductase, rxn20651; EC 1.2.7.1
4. CoA + Pyruvate + 2 Oxidized-ferredoxins <=> CO2 + Acetyl-CoA + H+ + 2 Reduced-ferredoxins
  unnamed reaction, rxn45876

Classes: Pyruvate Fermentation to Acetate; Fermentation to Acetate; Fermentation of Pyruvate; Fermentation to Short-Chain Fatty Acids; ; Carboxylate Degradation; Proteinogenic Amino Acid Degradation; Amino Acid Degradation; Generation of Precursor Metabolite and Energy; Degradation/Utilization/Assimilation

Contains: acetate and ATP formation from acetyl-CoA II; L-alanine biosynthesis II; L-alanine degradation III; pyruvate fermentation to acetate III